Organism: Squalus acanthias (Spiny dogfish)

Member: Cytochrome c oxidase subunit 1, gene MT-CO1, UniProt Q9ZZ52, EC 7.1.1.9
  4 Fe(II)-[cytochrome c] + O2 + 8 H(+)(in) => 4 Fe(III)-[cytochrome c] + 2 H2O + 4 H(+)(out) [RHEA:11436]
  Cofactors: heme, Cu cation
  Location: Mitochondrion inner membrane; Multi-pass membrane protein
  Function: Component of the cytochrome c oxidase, the last enzyme in the mitochondrial electron transport chain which drives oxidative phosphorylation. The respiratory chain contains 3 multisubunit complexes succinate dehydrogenase (complex II, CII), ubiquinol-cytochrome c oxidoreductase (cytochrome b-c1 complex, complex III, CIII) and cytochrome c oxidase (complex IV, CIV), that cooperate to transfer electrons derived from NADH and succinate to molecular oxygen, creating an electrochemical gradient over the inner membrane that drives transmembrane transport and the ATP synthase. Cytochrome c oxidase is the component of the respiratory chain that catalyzes the reduction of oxygen to water. Electrons originating from reduced cytochrome c in the intermembrane space (IMS) are transferred via the dinuclear copper A center (CU(A)) of subunit 2 and heme A of subunit 1 to the active site in subunit 1, a binuclear center (BNC) formed by heme A3 and copper B (CU(B)). The BNC reduces molecular oxygen to 2 water molecules using 4 electrons from cytochrome c in the IMS and 4 protons from the mitochondrial matrix.
  Evidence for the pathway: by similarity

Pathway: oxidative phosphorylation (energy metabolism) in Squalus acanthias (Spiny dogfish).
